Blvra, Tlr4, Nos3 mouse PMID:22042868
Organism: Mus musculus
Type: Gene Ontology causal activity model
Gene products: Blvra, Elk1, Nos3, Tlr4

Activities in causal order:
1. activity of Blvra [PMID 22042868]
   is causally upstream of or within step 2 (immune response) [PMID 22042868]

2. immune response
   occurs in: macrophage [PMID 22042868]

3. activity of Nos3 [PMID 22042868]
   is causally upstream of or within step 4 (response to chemical) [PMID 22042868]

4. response to chemical
   occurs in: macrophage [PMID 22042868]
   Biliverdin Biliverdin Induces Phosphorylation of eNOS Through Calmodulin-Dependent Kinase Kinase in macrophages

5. activity of Nos3 [PMID 22042868]
   is causally upstream of or within step 6 (protein import into nucleus) [PMID 22042868]

6. protein import into nucleus
   input: Blvra [PMID 22042868]
   occurs in: macrophage [PMID 22042868]

7. activity of Nos3 [PMID 22042868]
   is causally upstream of or within step 8 (gene expression) [PMID 22042868]

8. gene expression
   input: Tlr4 [PMID 22042868]
   occurs in: macrophage [PMID 22042868]

9. activity of Blvra [PMID 22042868]
   is causally upstream of or within step 10 (response to chemical) [PMID 22042868]

10. response to chemical
   occurs in: macrophage [PMID 22042868]
   BVR Is S-Nitrosylated in Mϕ in Response to BV. response to biliverdin and LPS

11. activity of Blvra [PMID 22042868]
   is causally upstream of or within step 12 (response to lipopolysaccharide) [PMID 22042868]

12. response to lipopolysaccharide
   occurs in: macrophage [PMID 22042868]
   BVR Is S-Nitrosylated in Mϕ in Response to LPS

13. activity of Blvra [PMID 22042868]
   occurs in: liver [PMID 22042868]

14. activity of Blvra [PMID 22042868]
   occurs in: cell surface [PMID 22042868]

15. activity of Blvra [PMID 22042868]
   occurs in: cytoplasm [PMID 22042868]

16. activity of Blvra [PMID 22042868]
   occurs in: nucleus [PMID 22042868]

17. RNA polymerase II cis-regulatory region sequence-specific DNA binding, enabled by Blvra [PMID 22042868]
   input: Tlr4 [PMID 22042868]

18. activity of Blvra [PMID 22042868]
   is causally upstream of or within step 19 (gene expression) [PMID 22042868]

19. gene expression
   input: Tlr4 [PMID 22042868]

20. protein binding, enabled by Elk1 [PMID 22042868]

21. protein binding, enabled by Tlr4 [PMID 22042868]
Other statements:
- Nos3
- macrophage
- molecular_function
- response to chemical